A drug

Properties
- Formula: C35H46FN5O9S. Na
- Exact mass: 754.2898
- Mol weight: 754.82

Efficacy
- Antiviral, Protease inhibitor

Targets
- HCV NS3/4A protease

Pathways of the targets
- Viral genome structure (ko03230)
- Viral replication (ko03240)
- Hepatitis C (ko05160)

Class
- Antiviral
- DG03198  Anti-HCV agent
- DG02001  HCV NS3/4A protease inhibitor

This drug is Danoprevir sodium (USAN).
KEGG drug D09885

Classification
- Drug groups > Antiviral > DG03198  Anti-HCV agent > DG02001  HCV NS3/4A protease inhibitor > DG01815  Danoprevir
- Antimicrobials > Antivirals > Polyprotein cleavage inhibitor > HCV NS3/4A inhibitor

Comment
- Treatment of hepatitis C
- Chemical structure group: DG01815

Cross-references
- CAS: 916826-48-7
- PubChem: 135626637
- LigandBox: D09885
